EC 1.13.11.88: isoeugenol monooxygenase

Reaction catalysed:
- (E)-isoeugenol + O2 = vanillin + acetaldehyde
Comments:
- Contains Fe(2+).
- The enzyme, charcterised from the bacteria Pseudomonas putida and Pseudomonas nitroreducens, catalyzes the epoxidation of the double bond in the side chain of isoeugenol, followed by a second oxygenation and cleavage of the side chain in the form of acetaldehyde.
Class: Oxidoreductases (EC 1.-.-.-) > Acting on single donors with incorporation of molecular oxygen (oxygenases). The oxygen incorporated need not be derived from O2 (EC 1.13.-.-) > With incorporation of two atoms of oxygen (EC 1.13.11.-)
Rhea reactions: (E)-isoeugenol + O2 = vanillin + acetaldehyde (RHEA:58068)
Cofactors recorded on its proteins: Fe(2+) (4)

Swiss-Prot proteins (4 in 4 organisms):
- Moesziomyces aphidis (Pseudozyma aphidis): PaG_05861 (W3VHW6)
- Pseudomonas nitroreducens: iem (C3VA26)
- Pseudomonas putida (Arthrobacter siderocapsulatus): iso (A5HV13)
- Thermothelomyces thermophilus (strain ATCC 42464 / BCRC 31852 / DSM 1799) (Sporotrichum thermophile): MYCTH_2309496 (G2QIL8)
